Organism: Mus musculus
Source: miRTarBase
Content: experimentally tested microRNA to target interactions; genes are those of the organism named

Weak evidence from HITS-CLIP聽, PMID 24038734 (1):
Dnajc6

microRNA: hsa-miR-4455
